Data on one enzyme class from the literature (BRENDA) (part 1 of 4)
Reaction: Hg + NADP+ + H+ = Hg2+ + NADPH

Reaction and mechanism:
- Hg + NADP+ + H+ = Hg2+ + NADPH (FAD mediates the transfer of electrons between NADPH and Hg2+ bound to an adjacent pair of cysteine thiols (C136 and C141) in the buried active site, while a second pair of cysteines (C558 and C559) on the C-terminal tail mediates transfer of Hg2+ from other protein and small molecule thiols in solution to the active site cysteines through a ligand exchange mechanism, structure-function study, overview); Pseudomonas aeruginosa [Ledwidge 2010]
- Hg + NADP+ + H+ = Hg2+ + NADPH (MerA possesses metallochaperone-like N-terminal domains (NmerA) tethered to its catalytic core domain by linkers. The NmerA domains interacts principally through electrostatic interactions with the core, leashed by the linkers so as to subdiffuse on the surface over an area close to the core C-terminal Hg(II)-binding cysteines); Pseudomonas aeruginosa [Hong 2014]
- Hg + NADP+ + H+ = Hg2+ + NADPH (catalytic mechanisms of the flavoprotein MerA, overview); Cupriavidus metallidurans [Keirsse-Haquin 2018]
- Hg + NADP+ + H+ = Hg2+ + NADPH (molecular mechanism of the Hg transfer is analyzed by quantum mechanical/molecular mechanical (QM/MM) calculations, and simulation. The transfer is nearly thermoneutral and passes through a stable tricoordinated intermediate that is marginally less stable than the two end states. For the overall process, Hg2+ is always paired with at least two thiolates and thus is present at both the C-terminal and catalytic binding sites as a neutral complex. Prior to Hg2+ transfer, C141 is negatively charged. As Hg2+ is transferred into the catalytic site, a proton is transferred from C136 to C559' while C558' becomes negatively charged, resulting in the net transfer of a negative charge over a distance of about 7.5 A. Thus, the transport of this soft divalent cation is made energetically feasible by pairing a competition between multiple Cys thiols and/or thiolates for Hg2+ with a competition between the Hg2+ and protons for the thiolates. Reaction mechansim, detailed overview); Pseudomonas aeruginosa [Lian 2014]

Natural substrates and products:
- Pseudomonas sp. strain B50A exhibiting Mercuric (II) reductase activity removes 86% of the mercury present in the culture medium. ENzyme activity is measured as capacity to remove mercury from the growth medium, activity profile for Pseudomonas sp. B50A, overview; Pseudomonas sp. B50A [Giovanella 2016]
- proposed model for reaction of NmerA with HgMerB and of GSH with HgMerB, overview; Serratia marcescens [Hong 2010]
- Hg + NAD+ + H+ <=> Hg2+ + NADH; Hydrogenobaculum sp. Y04AAS1, Hydrogenivirga sp. 128-5-R1-1 [Freedman 2012]
- Hg + NADP+ + H+ -> Hg2+ + NADPH; Pseudomonas aeruginosa [Ledwidge 2010]
- Hg + NADP+ + H+ -> Hg2+ + NADPH (MerA catalyzes the bioconversion of toxic Hg2+ to the least toxic elemental Hg0, and is capable of reducing the Hg2+, via NADPH as an electron donor); Escherichia coli [Haque 2010]
- Hg + NADP+ + H+ -> Hg2+ + NADPH (organomercurials are converted to less toxic Hg(0) in the cytosol by the sequential action of organomercurial lyase MerB and mercuric ion reductase MerA, requiring transfer of Hg(II) from MerB to MerA, with transfer to the metallochaperone-like NmerA domain as the kinetically favored pathway in this coevolved system, overview); Serratia marcescens [Hong 2010]
- Hg + NADP+ + H+ <=> Hg2+ + NADPH; Hydrogenobaculum sp. Y04AAS1, Hydrogenivirga sp. 128-5-R1-1, Lysinibacillus sphaericus, Lysinibacillus sphaericus G1, uncultured prokaryote, Shigella flexneri [Freedman 2012, Bafana 2015, Sayed 2014, Johs 2011]
- Hg + NADP+ + H+ <=> Hg2+ + NADPH (the enzmye reduces reactive Hg2+ to volatile and relatively inert monoatomic Hg0 vapor. Pseudomonas putida SP1 is able to volatilize almost 100% of the total mercury it is exposed to); Pseudomonas putida, Pseudomonas putida SP1 [Zhang 2012]
- Hg2+ + NADPH -> Hg + NADP+ + H+; Pseudomonas aeruginosa, Lysinibacillus sphaericus, Lysinibacillus sphaericus G1, Cupriavidus metallidurans, Pseudomonas sp. SOK43, Pseudomonas sp. SOK44, Pseudomonas sp. SOK50, Pseudomonas sp. SOK52, Pseudomonas sp. SOK54, Pseudomonas sp. SOK59, Pseudomonas sp. SOK41, Pseudomonas sp. SOK33, Pseudomonas sp. SOK32, Sphingomonas sp. SOK19y, Sphingomonas sp. SOK19, Variovorax sp. SOK15, Sphingomonas sp. SOK5, Bacillus sp. SOK1b, Arthrobacter sp. 8D5s, Pseudomonas sp. SOK84, Pseudomonas sp. SOK80, Pseudomonas sp. SOK75, Pseudomonas sp. SOK73, Pseudomonas sp. SOK89, Pseudomonas sp. SOK85, Pseudomonas sp. SOK13, Pseudomonas sp. SOK70, Pseudomonas sp. SOK68, Pseudomonas sp. SOK65, Flavobacterium sp. SOK62, Metallosphaera sedula, Metallosphaera sedula ATCC 51363 / DSM 5348 / JCM 9185 / NBRC 15509 / TH2, Pseudomonas putida, Pseudomonas entomophila, Enterobacter sp. B50C, Enterobacter sp. A25B, Pseudomonas sp. B50A, Pseudomonas sp. B50B, Pseudomonas sp. B50D, Pseudomonas entomophila A50A, Pseudomonas putida V1, Pseudomonas entomophila B100A [Lian 2014, Bafana 2017, Hong 2014, Keirsse-Haquin 2018, Moller 2014, Artz 2015, Giovanella 2016]
- Hg2+ + NADPH -> Hg + NADP+ + H+ (inducible enzyme); Streptomyces coelicolor, Streptococcus agalactiae, Streptomyces lividans, Streptomyces lividans 1326, Streptomyces coelicolor M130, Streptomyces lividans 8 [Nakahara 1985]
- Hg2+ + NADPH -> Hg + NADP+ + H+ (last step in bacterial mercury detoxification pathway); Escherichia coli [Moore 1992]
- Hg2+ + NADPH -> Hg + NADP+ + H+ (mercury resistance is due to the sequential action of two mercury-detoxificating enzymes, organomercurial lyase and mercuric reductase. Enzyme is induced by Hg2+ and organomercurials); Flavobacterium rigense, Flavobacterium rigense PR2 [Gachhui 1997]
- Hg2+ + NADPH -> Hg + NADP+ + H+ (the enzyme is a key component of an organomercurial detoxification system); Penicillium sp., Penicillium sp. MR-2 [Tezuka 1990]
- Hg2+ + NADPH -> Hg + NADP+ + H+ (the merA mutant exhibits mercury sensitivity relative to wild type and is defective in elemental mercury volatilization); Saccharolobus solfataricus [Schelert 2004]
- Hg2+ + NADPH <=> Hg(0) + NADP+ (key enzyme in detoxification of mercury in bacteria); uncultured Gammaproteobacteria bacterium, Actinobacteria, uncultured beta proteobacterium [Oregaard 2007]
- Hg2+ + NADPH <=> Hg(0) + NADP+ (mercuric ion resistance in bacteria requires transport of Hg2+ ions into the cytoplasmic compartment where they are reduced to the less toxic metallic mercury Hg0 by mercuric reductase); Escherichia coli K-12 [Schue 2008]

Substrates and products:
- Cys558 plays a more important role in forming the reducible complex with Hg(II), while both Cys558 and Cys559 seem to be involved in efficient scavenging of Hg(II); Escherichia coli [Moore 1992]
- Tyr264 and Tyr605 are involved in substrate binding, Tyr264 is important for catalysis, possibly by destabilizing the binding of Hg(II) to the two ligating thiolates at the active site; Bacillus sp. (in: Bacteria), Bacillus sp. (in: Bacteria) RC607 [Rennex 1993]
- structure-function study of the N-terminal HMA domain NmerA of Tn501 mercuric ion reductase , i.e. MerA, using NMR and spectral techniques, overview. Determination of NMR solution structures of reduced and Hg2+-bound forms of NmerA; Pseudomonas aeruginosa [Ledwidge 2010]
- 2,4,6-trinitrobenzenesulfonate + NADPH -> ? + NADP+; Pseudomonas aeruginosa, Pseudomonas aeruginosa PAO9501, Pseudomonas aeruginosa PAO 9501 [Carlberg 1985]
- Hg + NADP+ + H+ -> Hg2+ + NADPH; Serratia marcescens, Escherichia coli [Hong 2010, Haque 2010]
- Hg + NADP+ + H+ -> Hg2+ + NADPH (Cys11 and Cys14 are involved in metal binding, role for Tyr62 in modulating the pKa values of the cysteine thiols); Pseudomonas aeruginosa [Ledwidge 2010]
- Hg + NADP+ + H+ <=> Hg2+ + NADPH; Pseudomonas aeruginosa, Pseudomonas aeruginosa PAO9501, Penicillium sp., Penicillium sp. MR-2, Acidithiobacillus ferrooxidans, Acidithiobacillus ferrooxidans TFI 29, Yersinia enterolytica, Yersinia enterolytica 138A14, Azotobacter chroococcum, Azotobacter chroococcum SS2, Pseudomonas putida, Pseudomonas putida SP1 [Fox 1982, Tezuka 1990, Booth 1984, Blaghen 1993, Ghosh 1999, Zhang 2012]
- Hg2+ + azure A -> Hg + ?; Escherichia coli, Escherichia coli PWS1 [Chang 1999]
- Hg2+ + NADH -> Hg + NAD+ + H+; Flavobacterium rigense, Flavobacterium rigense PR2, Yersinia enterolytica, Yersinia enterolytica 138A14, Klebsiella pneumoniae [Gachhui 1997, Blaghen 1983, Zeroual 2003]
- Hg2+ + NADH -> Hg + NAD+ + H+ (nearly identical activity with NADPH or NADH); Mycobacterium scrofulaceum [Meissner 1984]
- Hg2+ + NADH -> Hg + NAD+ + H+ (very little activity with NADH); Penicillium sp., Penicillium sp. MR-2 [Tezuka 1990]
- Hg2+ + NADPH -> Hg + NADP+ + H+; Flavobacterium rigense, Flavobacterium rigense PR2, Pseudomonas aeruginosa, Pseudomonas aeruginosa PAO9501, Escherichia coli, Acidithiobacillus ferrooxidans, Pseudomonas stutzeri, Burkholderia cepacia, Bacillus sp. (in: Bacteria), Bacillus sp. (in: Bacteria) RC607, Penicillium sp., Penicillium sp. MR-2, Pseudomonas aeruginosa PAO9501 (pVS1), Staphylococcus aureus, Priestia megaterium, Lysinibacillus sphaericus, Kocuria rosea, Micrococcus luteus, Bacillus licheniformis, Arthrobacter sp., Mycobacterium sp., Paenibacillus polymyxa, Rhodococcus sp., Citrobacter sp., Staphylococcus saprophyticus, Oerskovia sp., Pseudomonas aeruginosa PAO 9501, Streptomyces coelicolor, Streptococcus agalactiae, Streptomyces lividans, Streptomyces espinosus, Streptomyces lividans 1326, Streptomyces coelicolor M130, Streptomyces espinosus 5, Streptomyces lividans 8, Acidithiobacillus ferrooxidans TFI 29, Yersinia enterolytica, Yersinia enterolytica 138A14, Geobacillus stearothermophilus, Pseudomonas fluorescens, Pseudomonas sp., Acinetobacter calcoaceticus, Pseudomonas mendocina, Pseudomonas alcaligenes, Xanthomonas sp., Xanthomonas campestris, Aeromonas sp., Erwinia sp., Acinetobacter lwoffii, Pseudomonas putida, Pseudomonas putida KT2442::mer-73, Azotobacter chroococcum, Azotobacter chroococcum SS2, Escherichia coli PWS1, Serratia marcescens, Saccharolobus solfataricus [Gachhui 1997, Fox 1982, Rinderle 1983, Kusano 1990, Barkay 1990, Moore 1989, Tezuka 1990, Olson 1982, Sahlman 1984, Sahlman 1983, Bogdanova 1989, Sandstroem 1987, Miller 1986, Nakahara 1985, Booth 1984, Blaghen 1983, Carlberg 1985, Bogdanova 1988, Fox 1983, Sahlman 1986, Inoue 1989, Rennex 1994, Anspach 1994, Blaghen 1993, Ghosh 1999]
- Hg2+ + NADPH -> Hg + NADP+ + H+; further papers [Moore 1992, Engst 1999, Chang 1999, Rennex 1993, Ledwidge 2005, Schneider 2005, Schelert 2004]
- Hg2+ + NADPH -> Hg + NADP+ + H+ (nearly identical activity with NADPH or NADH); Mycobacterium scrofulaceum [Meissner 1984]
- Hg2+ + NADPH <=> Hg(0) + NADP+; uncultured Gammaproteobacteria bacterium, Actinobacteria, uncultured beta proteobacterium [Oregaard 2007]
- Hg2+ + NADPH <=> Hg(0) + NADP+ (interactions between the inner membrane mercuric ion transporter, MerT, and the N-terminal domain of cytoplasmic mercuric reductase, transport is the rate-limiting step in mercury detoxification, overview); Escherichia coli K-12 [Schue 2008]
- Hg2+ + neutral red -> Hg + ?; Escherichia coli, Escherichia coli PWS1 [Chang 1999]
- merthiolate + NADPH -> ? + NADP+; Yersinia enterolytica, Yersinia enterolytica 138A14 [Blaghen 1993]
- NADPH + Hg2+ -> NADP+ + Hg; Pseudomonas aeruginosa, Pseudomonas aeruginosa PAO9501 (pVS1), Pseudomonas aeruginosa PAO 9501, Pseudomonas aeruginosa PAO9501 [Sahlman 1984, Sandstroem 1987, Carlberg 1985]

Enzyme: EC 1.16.1.1: mercury(II) reductase.
Class: Oxidoreductases > Oxidizing metal ions > With NAD+ or NADP+ as acceptor
Synonyms: bacterial mercuric reductase, Mer A, MerA, MerA protein, mercurate(II) reductase, mercuric ion reductase, mercuric reductase, mercury reductase, reduced NADP:mercuric ion oxidoreductase, reductase, mercurate(II), Tn501 MerA, Tn501 mercuric ion reductase
BRENDA pathways: phenylmercury acetate degradation
MetaCyc pathways: phenylmercury acetate degradation
Protein:
- Flavobacterium rigense, Flavobacterium rigense PR2, Acidithiobacillus ferrooxidans, Burkholderia cepacia, Pseudomonas aeruginosa, Pseudomonas stutzeri, Bacillus sp. (in: Bacteria), Bacillus sp. (in: Bacteria) RC607, Arthrobacter sp., Bacillus licheniformis, Citrobacter sp., Escherichia coli, Kocuria rosea, Lysinibacillus sphaericus, Micrococcus luteus, Mycobacterium sp., Oerskovia sp., Paenibacillus polymyxa, Priestia megaterium, Rhodococcus sp., Staphylococcus aureus, Staphylococcus saprophyticus, Pseudomonas aeruginosa PAO 9501, Streptococcus agalactiae, Streptomyces coelicolor, Streptomyces coelicolor M130, Streptomyces espinosus, Streptomyces espinosus 5, Streptomyces lividans, Streptomyces lividans 1326, Streptomyces lividans 8, Acinetobacter calcoaceticus, Acinetobacter lwoffii, Aeromonas sp., Erwinia sp., Geobacillus stearothermophilus, Pseudomonas alcaligenes, Pseudomonas fluorescens, Pseudomonas mendocina, Pseudomonas sp., Xanthomonas campestris, Xanthomonas sp., Klebsiella pneumoniae, Escherichia coli K-12, Nitrosomonas europaea, Enterococcus faecalis [Gachhui 1997, Kusano 1990, Barkay 1990, Moore 1989, Olson 1982, Bogdanova 1989, Sandstroem 1987, Nakahara 1985, Carlberg 1985, Bogdanova 1988, Sahlman 1986, Inoue 1989, Rennex 1994, Engst 1999, Rennex 1993, Zeroual 2003, Kholodii 2002, Ledwidge 2005, Schue 2008, Park 2008, Radniecki 2009a, Radniecki 2009b, Lian 2014, Hong 2014, Keirsse-Haquin 2018]
- 138A14; Yersinia enterolytica, Yersinia enterolytica 138A14 [Blaghen 1983, Blaghen 1993]
- KT2442::mer-73; Pseudomonas putida, Pseudomonas putida KT2442::mer-73 [Anspach 1994]
- MR-2 strain; Penicillium sp., Penicillium sp. MR-2 [Tezuka 1990]
- PAO9501; Pseudomonas aeruginosa, Pseudomonas aeruginosa PAO9501 [Fox 1982, Sahlman 1983, Carlberg 1985]
- PAO9501 (pVS1); Pseudomonas aeruginosa, Pseudomonas aeruginosa PAO9501 (pVS1) [Sahlman 1984]
- PWS1; Escherichia coli, Escherichia coli PWS1 [Chang 1999]
- SS2; Azotobacter chroococcum, Azotobacter chroococcum SS2 [Ghosh 1999]
- TFI 29; Acidithiobacillus ferrooxidans, Acidithiobacillus ferrooxidans TFI 29 [Booth 1984]
- Tn501 mercuric ion reductase; Escherichia coli [Moore 1992]
- Tn501-encoded; Pseudomonas aeruginosa [Sandstroem 1987]
- W3110 lacIq containing the plasmid pPSO1; Escherichia coli [Miller 1986]
- analysis of enzyme in several thermophylic crenarchaeal and gram-positive taxa isolates from a hot spring. An essential role for mercuric reductase is evident during growth in the mercury-contaminated environment. Despite environmental selection for mercury resistance and the proximity of community members, the enzyme retains the two distinct prokaryotic forms and avoids genetic homogenization; uncultured bacterium [Simbahan 2005]
- containing the cloned mercury resistance genes from plasmid NR1; Escherichia coli [Rinderle 1983]
- enzyme is encoded by the plasmid pVT1; Mycobacterium scrofulaceum [Meissner 1984]
- enzyme is encoded by the transposon Tn501; Pseudomonas aeruginosa [Fox 1983]
- expressed by Pseudomonas putida; Serratia marcescens [Schneider 2005]
- from soil samples collected from landfarming and landspreading areas used to treat petrochemical waste contaminated with mercury; Enterobacter sp. A25B, Enterobacter sp. B50C, Pseudomonas entomophila, Pseudomonas entomophila A50A, Pseudomonas entomophila B100A, Pseudomonas putida, Pseudomonas putida V1, Pseudomonas sp. B50A, Pseudomonas sp. B50B, Pseudomonas sp. B50D [Giovanella 2016]
- gene merA from the Tn21 mer operon; Shigella flexneri [Johs 2011]
- i.e. Cupriavidus metallidurans; Cupriavidus metallidurans [Keirsse-Haquin 2018]
- isolated from surface and sub-surface floodplain soil, Oak Ridge, USA, gene merA; Actinobacteria, uncultured beta proteobacterium, uncultured Gammaproteobacteria bacterium [Oregaard 2007]
- marine-isolated mercury-resistant strain, isolated from seawater collected from Yantai coastal zone in Shandong Province, China, gene merA encoded in the mer operon; Pseudomonas putida, Pseudomonas putida SP1 [Zhang 2012]
- possessing the Tn501 plasmid, a transposon determining resistance to mercuric ions; Pseudomonas aeruginosa [Ledwidge 2010]
- resistant to up to 0.01 mM Hg2+; Alcanivorax sp. EPR 5 [Vetriani 2005]
- resistant to up to 0.075 mM Hg2+; Alcanivorax sp. EPR 10 [Vetriani 2005]
- strain resistant to up to 0.04 mM Hg2+; Halomonas sp. [Vetriani 2005]
- strain resistant to up to 0.05 mM Hg2+; Marinobacter sp. [Vetriani 2005]
- strain resistant to up to 0.075 mM Hg2+; Pseudomonas sp. [Vetriani 2005]
- A8UT36; Hydrogenivirga sp. 128-5-R1-1 [Freedman 2012]
- B4U9T7; Hydrogenobaculum sp. Y04AAS1 [Freedman 2012]
- merA (D9J041); Lysinibacillus sphaericus, Lysinibacillus sphaericus G1 [Bafana 2017]
- merA (D9J041) (i.e. Bacillus sphaericus, isolated from an industrial mercuric salt-contaminated soil, gene merA); Lysinibacillus sphaericus, Lysinibacillus sphaericus G1 [Bafana 2015]
- merA (E0XF09) (plasmid-encoded mer operon); Serratia marcescens [Hong 2010]
- merA (Q5ILH3) (strain EPR8, resistant to up to 0.075 mM Hg2+); Alcanivorax sp. EPR 8 [Vetriani 2005]
- merA (Q5ILH3), merA (Q5ILH4), merA (Q5ILH5) (resistant to up to 0.075 mM Hg2+; resistant to up to 0.01 mM Hg2+; merA (Q5ILH3): strain EPR8, resistant to up to 0.075 mM Hg2+; merA (Q5ILH4): strain EPR7, resistant to up to 0.075 mM Hg2+; merA (Q5ILH5): strain EPR6 resistant to up to 0.075 mM Hg2+); Alcanivorax sp. [Vetriani 2005]
- merA (Q5ILH4) (strain EPR7, resistant to up to 0.075 mM Hg2+); Alcanivorax sp. EPR 7 [Vetriani 2005]
- merA (Q5ILH5) (strain EPR6 resistant to up to 0.075 mM Hg2+); Alcanivorax sp. EPR 6 [Vetriani 2005]
- merA (Q5ILH6) (strain resistant to up to 0.05 mM Hg2+; merA (Q5ILH6): strain resistant to up to 0.05 mM Hg2+); Pseudoalteromonas sp. [Vetriani 2005]
- merA (Q93UN8) (plasmid R100; Escherichia coli containing plasmid R100 encoding gene merA); Escherichia coli [Haque 2010]
- merA (Q97VD9); Saccharolobus solfataricus [Schelert 2004]
- merA (T1RLC6); Variovorax sp. SOK15 [Moller 2014]
- merA (T1RLC7); Pseudomonas sp. SOK70 [Moller 2014]
- merA (T1RLC8); Arthrobacter sp. 8D5s [Moller 2014]
- merA (T1RLH1); Bacillus sp. SOK1b [Moller 2014]
- merA (T1RLH3); Flavobacterium sp. SOK62 [Moller 2014]
- merA (T1RLH7); Pseudomonas sp. SOK89 [Moller 2014]
- merA (T1RLH8); Pseudomonas sp. SOK44 [Moller 2014]
- merA (T1RLH9); Pseudomonas sp. SOK13 [Moller 2014]
- merA (T1RR73); Pseudomonas sp. SOK52 [Moller 2014]
- merA (T1RR74); Pseudomonas sp. SOK32 [Moller 2014]
- merA (T1RR75); Pseudomonas sp. SOK80 [Moller 2014]
- merA (T1RR77); Pseudomonas sp. SOK65 [Moller 2014]
- merA (T1RRJ1); Pseudomonas sp. SOK54 [Moller 2014]
- merA (T1RRJ3); Sphingomonas sp. SOK19y [Moller 2014]
- merA (T1RRJ7); Pseudomonas sp. SOK75 [Moller 2014]
- merA (T1RRJ9); Pseudomonas sp. SOK59 [Moller 2014]
- merA (T1RRK0); Sphingomonas sp. SOK19 [Moller 2014]
- merA (T1RRK2); Pseudomonas sp. SOK73 [Moller 2014]
- merA (T1RRL9); Pseudomonas sp. SOK43 [Moller 2014]
- merA (T1RRM0); Pseudomonas sp. SOK41 [Moller 2014]
- merA (T1RRM1); Sphingomonas sp. SOK5 [Moller 2014]
- merA (T1RRM2); Pseudomonas sp. SOK85 [Moller 2014]
- merA (T1RRS1); Pseudomonas sp. SOK50 [Moller 2014]
- merA (T1RRS2); Pseudomonas sp. SOK33 [Moller 2014]
- merA (T1RRS3); Pseudomonas sp. SOK84 [Moller 2014]
- merA (T1RRS4); Pseudomonas sp. SOK68 [Moller 2014]
- merA (V5TDP2) (from the unique deep brine environment of Atlantis II in the Red Sea, lower convective layer, gene merA); uncultured prokaryote [Sayed 2014]
- Msed_1241 (A4YG49) (isolated from Pisciarelli Solfatara in Naples, Italy); Metallosphaera sedula, Metallosphaera sedula ATCC 51363 / DSM 5348 / JCM 9185 / NBRC 15509 / TH2 [Artz 2015]

References:
[Gachhui 1997] Gachhui, R.; Chaudhuri, J.; Ray, S.; Pahan, K.; Mandal, A. Studies on mercury-detoxicating enzymes from a broad-spectrum mercury-resistant strain of Flavobacterium rigense (1997), Folia Microbiol. (Praha), 42, 337-343.
[Fox 1982] Fox, B.; Walsh, C.T. Mercuric reductase. Purification and characterization of a transposon-encoded flavoprotein containing an oxidation-reduction-active disulfide (1982), J. Biol. Chem., 257, 2498-2503.
[Rinderle 1983] Rinderle, S.J.; Booth, J.E.; Williams, J.W. Mercuric reductase from R-plasmid NR1: characterization and mechanistic study (1983), Biochemistry, 22, 869-876.
[Kusano 1990] Kusano, T.; Ji, G.; Inoue, C.; Silver, S. Constitutive synthesis of a transport function encoded by the Thiobacillus ferrooxidans merC gene cloned in Escherichia coli (1990), J. Bacteriol., 172, 2688-2692.
[Barkay 1990] Barkay, T.; Gillman, M.; Liebert, C. Genes encoding mercuric reductases from selected gram-negative aquatic bacteria have a low degree of homology with merA of transposon Tn501 (1990), Appl. Environ. Microbiol., 56, 1695-1701.
[Moore 1989] Moore, M.J.; Distefano, M.D.; Walsh, C.T.; Schiering, N.; Pai, E.F. Purification, crystallization, and preliminary x-ray diffraction studies of the flavoenzyme mercuric ion reductase from Bacillus sp. strain RC607 (1989), J. Biol. Chem., 264, 14386-14388.
[Tezuka 1990] Tezuka, T.; Someya, J. Purification and some properties of mercuric reductase from the organomercury-resistant Penicillium sp. MR-2 strain (1990), Agric. Biol. Chem., 54, 1551-1552.
[Olson 1982] Olson, G.J.; Porter, F.D.; Rubinstein, J.; Silver, S. Mercuric reductase enzyme from a mercury-volatilizing strain of Thiobacillus ferrooxidans (1982), J. Bacteriol., 151, 1230-1236.
[Sahlman 1984] Sahlman, L.; Lambeir, A.M.; Lindskog, S.; Dunford, H.B. The reaction between NADPH and mercuric reductase from Pseudomonas aeruginosa (1984), J. Biol. Chem., 259, 12403-12408.
[Sahlman 1983] Sahlman, L.; Lindskog, S. A stopped-flow study of the reaction between mercuric reductase and NADPH (1983), Biochem. Biophys. Res. Commun., 117, 231-237.
[Bogdanova 1989] Bogdanova, E.S.; Mindlin, S.Z. Two structural types of mercury reductases and possible ways of their evolution (1989), FEBS Lett., 247, 333-336.
[Sandstroem 1987] Sandstroem, A.; Lindskog, S. Activation of mercuric reductase by the substrate NADPH (1987), Eur. J. Biochem., 164, 243-249.
[Miller 1986] Miller, S.M.; Ballou, D.P.; Massey, V.; Williams, C.H.; Walsh, C.T. Two-electron reduced mercuric reductase binds Hg(II) to the active site dithiol but does not catalyze Hg(II) reduction (1986), J. Biol. Chem., 261, 8081-8084.
[Nakahara 1985] Nakahara, H.; Schottel, J.L.; Yamada, T.; Miyakawa, Y.; Asakawa, M.; Harville, J.; Silver, S. Mercuric reductase enzymes from Streptomyces species and group B Streptococcus (1985), J. Gen. Microbiol., 131, 1053-1059.
[Booth 1984] Booth, J.E.; Williams, J.W. The isolation of a mercuric ion-reducing flavoprotein from Thiobacillus ferrooxidans (1984), J. Gen. Microbiol., 130, 725-730.
[Meissner 1984] Meissner, P.S.; Falkinham, J.O. Plasmid-encoded mercuric reductase in Mycobacterium scrofulaceum (1984), J. Bacteriol., 157, 669-672.
[Blaghen 1983] Blaghen, M.; Lett, M.C.; Vidon, D.J.M. Mercuric reductase activity in a mercury-resistant strain of Yersinia enterolytica (1983), FEMS Microbiol. Lett., 19, 93-96.
[Carlberg 1985] Carlberg, I.C.; Sahlman, L.; Mannervik, B. The effect of 2,4,6-trinitrobenzenesulfonate on mercuric reductase, glutathione reductase and lipoamide dehydrogenase (1985), FEBS Lett., 180, 102-106.
[Bogdanova 1988] Bogdanova, E.S.; Mindlin, S.Z.; Kalyaeva, E.S.; Nikiforov, V.G. The diversity of mercury reductases among mercury-resistant bacteria (1988), FEBS Lett., 234, 280-282.
[Fox 1983] Fox, B.S.; Walsh, C.T. Mercuric reductase: homology to glutathione reductase and lipoamide dehydrogenase. Iodoacetamide alkylation and sequence of the active site peptide (1983), Biochemistry, 22, 4082-4088.
[Sahlman 1986] Sahlman, L.; Lambeir, A.M.; Lindskog, S. Rapid-scan stopped-flow studies of the pH dependence of the reaction between mercuric reductase and NADPH (1986), Eur. J. Biochem., 156, 479-488.
[Inoue 1989] Inoue, C.; Sugawara, K.; Shiratori, T.; Kusano, T.; Kitagawa, Y. Nucleotide sequence of the Thiobacillus ferrooxidans chromosomal gene encoding mercuric reductase (1989), Gene, 84, 47-54.
[Rennex 1994] Rennex, D.; Pickett, M.; Bradley, M. In vivo and in vitro effects of mutagenesis of active site tyrosine residues of mercuric reductase (1994), FEBS Lett., 355, 220-222.
[Anspach 1994] Anspach, F.B.; Hueckel, M.; Brunke, M.; Schuette, H.; Deckwer, W.D. Immobilization of mercuric reductase from a Pseudomonas putida strain on different activated carriers (1994), Appl. Biochem. Biotechnol., 44, 135-150.
[Blaghen 1993] Blaghen, M.; Vidon, D.J.M.; El Kebbaj, M.S. Purification and properties of mercuric reductase from Yersinia enterocolitica 138A14 (1993), Can. J. Microbiol., 39, 193-200.
[Ghosh 1999] Ghosh, S.; Sadhukhan, P.C.; Chaudhuri, J.; Ghosh, D.K.; Mandal, A. Purification and properties of mercuric reductase from Azotobacter chroococcum (1999), J. Appl. Microbiol., 86, 7-12.
[Moore 1992] Moore, M.J.; Miller, S.M.; Walsh, C.T. C-Terminal cysteines of Tn501 mercuric ion reductase (1992), Biochemistry, 31, 1677-1685.
[Engst 1999] Engst, S.; Miller, S.M. Alternative Routes for Entry of HgX2 into the Active Site of Mercuric Ion Reductase Depend on the Nature of the X Ligands (1999), Biochemistry, 38, 3519-3529.
[Chang 1999] Chang, J.S.; Hwang, Y.P.; Fong, Y.M.; Lin, P.J. Detoxification of mercury by immobilized mercuric reductase (1999), J. Chem. Technol. Biotechnol., 74, 965-973.
[Rennex 1993] Rennex, D.; Cummings, R.T.; Pickett, M.; Walsh, C.T.; Bradley, M. Role of tyrosine residues in Hg(II) detoxification by mercuric reductase from Bacillus sp. strain RC607 (1993), Biochemistry, 32, 7475-7478.
[Zeroual 2003] Zeroual, Y.; Moutaouakkil, A.; Dzairi, F.Z.; Talbi, M.; Chung, P.U.; Lee, K.; Blaghen, M. Purification and characterization of cytosolic mercuric reductase from Klebsiella pneumoniae (2003), Ann. Microbiol., 53, 149-160.
[Vetriani 2005] Vetriani, C.; Chew, Y.S.; Miller, S.M.; Yagi, J.; Coombs, J.; Lutz, R.A.; Barkay, T. Mercury adaptation among bacteria from a deep-sea hydrothermal vent (2005), Appl. Environ. Microbiol., 71, 220-226.
[Kholodii 2002] Kholodii, G.; Bogdanova, E. Tn5044-conferred mercury resistance depends on temperature: the complexity of the character of thermosensitivity (2002), Genetica, 115, 233-241.
[Simbahan 2005] Simbahan, J.; Kurth, E.; Schelert, J.; Dillman, A.; Moriyama, E.; Jovanovich, S.; Blum, P. Community analysis of a mercury hot spring supports occurrence of domain-specific forms of mercuric reductase (2005), Appl. Environ. Microbiol., 71, 8836-8845.
[Ledwidge 2005] Ledwidge, R.; Patel, B.; Dong, A.; Fiedler, D.; Falkowski, M.; Zelikova, J.; Summers, A.O.; Pai, E.F.; Miller, S.M. NmerA, the metal binding domain of mercuric ion reductase, removes Hg2+ from proteins, delivers it to the catalytic core, and protects cells under glutathione-depleted conditions (2005), Biochemistry, 44, 11402-11416.
[Schneider 2005] Schneider, M.; Deckwer, W. Kinetics of mercury reduction by Serratia marcescens mercuric reductase expressed by Pseudomonas putida strains (2005), Eng. Life Sci., 5, 415-424.
[Schelert 2004] Schelert, J.; Dixit, V.; Hoang, V.; Simbahan, J.; Drozda, M.; Blum, P. Occurrence and characterization of mercury resistance in the hyperthermophilic archaeon Sulfolobus solfataricus by use of gene disruption. (2004), J. Bacteriol., 186, 427-437.
[Schue 2008] Schue, M.; Glendinning, K.J.; Hobman, J.L.; Brown, N.L. Evidence for direct interactions between the mercuric ion transporter (MerT) and mercuric reductase (MerA) from the Tn501 mer operon (2008), Biometals, 21, 107-116.
[Oregaard 2007] Oregaard, G.; S?rensen, S.J. High diversity of bacterial mercuric reductase genes from surface and sub-surface floodplain soil (Oak Ridge, USA) (2007), ISME J., 1, 453-467.
[Park 2008] Park, S.; Ely, R.L. Candidate stress genes of Nitrosomonas europaea for monitoring inhibition of nitrification by heavy metals (2008), Appl. Environ. Microbiol., 74, 5475-5482.
[Radniecki 2009a] Radniecki, T.S.; Semprini, L.; Dolan, M.E. Expression of merA, amoA and hao in continuously cultured Nitrosomonas europaea cells exposed to zinc chloride additions (2009), Biotechnol. Bioeng., 102, 546-553.
[Radniecki 2009b] Radniecki, T.S.; Semprini, L.; Dolan, M.E. Expression of merA, trxA, amoA, and hao in continuously cultured Nitrosomonas europaea cells exposed to cadmium sulfate additions (2009), Biotechnol. Bioeng., 104, 1004-1011.
[Hong 2010] Hong, B.; Nauss, R.; Harwood, I.M.; Miller, S.M. Direct measurement of mercury(II) removal from organomercurial lyase (MerB) by tryptophan fluorescence: NmerA domain of coevolved gamma-proteobacterial mercuric ion reductase (MerA) is more efficient than MerA catalytic core or glutathione (2010), Biochemistry, 49, 8187-8196.
[Ledwidge 2010] Ledwidge, R.; Hong, B.; Doetsch, V.; Miller, S.M. NmerA of Tn501 mercuric ion reductase: structural modulation of the pKa values of the metal binding cysteine thiols (2010), Biochemistry, 49, 8988-8998.
[Haque 2010] Haque, S.; Zeyaullah, M.; Nabi, G.; Srivastava, P.S.; Ali, A. Transgenic tobacco plant expressing environmental E. coli merA gene for enhanced volatilization of ionic mercury (2010), J. Microbiol. Biotechnol., 20, 917-924.
[Freedman 2012] Freedman, Z.; Zhu, C.; Barkay, T. Mercury resistance and mercuric reductase activities and expression among chemotrophic thermophilic Aquificae (2012), Appl. Environ. Microbiol., 78, 6568-6575.
[Zhang 2012] Zhang, W.; Chen, L.; Liu, D. Characterization of a marine-isolated mercury-resistant Pseudomonas putida strain SP1 and its potential application in marine mercury reduction (2012), Appl. Microbiol. Biotechnol., 93, 1305-1314.
[Bafana 2015] Bafana, A.; Chakrabarti, T.; Krishnamurthi, K. Mercuric reductase activity of multiple heavy metal-resistant Lysinibacillus sphaericus G1 (2015), J. Basic Microbiol., 55, 285-992.
[Sayed 2014] Sayed, A.; Ghazy, M.A.; Ferreira, A.J.; Setubal, J.C.; Chambergo, F.S.; Ouf, A.; Adel, M.; Dawe, A.S.; Archer, J.A.; Bajic, V.B.; Siam, R.; El-Dorry, H. A novel mercuric reductase from the unique deep brine environment of Atlantis II in the Red Sea (2014), J. Biol. Chem., 289, 1675-1687.
[Johs 2011] Johs, A.; Harwood, I.M.; Parks, J.M.; Nauss, R.E.; Smith, J.C.; Liang, L.; Miller, S.M. Structural characterization of intramolecular Hg2+ transfer between flexibly linked domains of mercuric ion reductase (2011), J. Mol. Biol., 413, 639-656.
[Lian 2014] Lian, P.; Guo, H.B.; Riccardi, D.; Dong, A.; Parks, J.M.; Xu, Q.; Pai, E.F.; Miller, S.M.; Wei, D.Q.; Smith, J.C.; Guo, H. X-ray structure of a Hg2+ complex of mercuric reductase (MerA) and quantum mechanical/molecular mechanical study of Hg2+ transfer between the C-terminal and buried catalytic site cysteine pairs (2014), Biochemistry, 53, 7211-7222 .
[Bafana 2017] Bafana, A.; Khan, F.; Suguna, K. Structural and functional characterization of mercuric reductase from Lysinibacillus sphaericus strain G1 (2017), Biometals, 30, 809-819 .
[Hong 2014] Hong, L.; Sharp, M.A.; Poblete, S.; Biehl, R.; Zamponi, M.; Szekely, N.; Appavou, M.S.; Winkler, R.G.; Nauss, R.E.; Johs, A.; Parks, J.M.; Yi, Z.; Cheng, X.; Liang, L.; Ohl, M.; Miller, S.M.; Richter, D.; Gompper, G.; Smith, J.C. Structure and dynamics of a compact state of a multidomain protein, the mercuric ion reductase (2014), Biophys. J., 107, 393-400 .
[Keirsse-Haquin 2018] Keirsse-Haquin, J.; Picaud, T.; Bordes, L.; de Gracia, A.G.; Desbois, A. Modulation of the flavin-protein interactions in NADH peroxidase and mercuric ion reductase a resonance Raman study (2018), Eur. Biophys. J., 47, 205-223 .
[Moller 2014] Moller, A.K.; Barkay, T.; Hansen, M.; Norman, A.; Hansen, L.; Soslas, S.; rensen, S.; Boyd, E.; Kroer, N. Mercuric reductase genes (merA) and mercury resistance plasmids in high arctic snow, freshwater and sea-ice brine (2014), FEMS Microbiol. Ecol., 87, 52-63 .
[Artz 2015] Artz, J.H.; White, S.N.; Zadvornyy, O.A.; Fugate, C.J.; Hicks, D.; Gauss, G.H.; Posewitz, M.C.; Boyd, E.S.; Peters, J.W. Biochemical and structural properties of a thermostable mercuric ion reductase from Metallosphaera sedula (2015), Front. Bioeng. Biotechnol., 3, 97 .
[Giovanella 2016] Giovanella, P.; Cabral, L.; Bento, F.M.; Gianello, C.; Camargo, F.A. Mercury (II) removal by resistant bacterial isolates and mercuric (II) reductase activity in a new strain of Pseudomonas sp. B50A (2016), New Biotechnol., 33, 216-223 .